Reaction: Aphidicol-16-ene <=> Aphidicolin
KEGG reaction R06317

Equation
Aphidicol-16-ene <=> Aphidicolin

Compounds
Aphidicolin (C06088, C20H34O4)
Aphidicol-16-ene (C11891, C20H32)

Substrate-product pairs
Aphidicolin / Aphidicol-16-ene (RC01989)

Comment
unclear reaction
